ACYL_LIPID_METABOLISM_FAMILY_DAD1-LIKE_ACYLHYDROLASE
Arabidopsis thaliana, PlantGSEA

Acyl Lipid Metabolism Family ,DAD1-like Acylhydrolase

Collection: other

Genes (12):
AT1G06250, AT1G51440, AT2G30550, AT2G31100, AT2G31690, AT2G42690, DAD1, DGL, DLAH, DSEL, PLA-I{beta]2, PLA-I{gamma}1
